10 reactions in ModelSEED biochemistry, ordered through shared intermediates.

1. aureobasidin A synthetase (rxn44008): ATP + ACP + 2-hydroxy-3-methyl-valeric acid <=> PPi + AMP + H+ + CPD-17916
2. aureobasidin A synthetase (rxn47663): ATP + S-Adenosyl-L-methionine + L-Valine + CPD-17916 <=> PPi + AMP + S-Adenosyl-homocysteine + 2 H+ + CPD-17917
3. aureobasidin A synthetase (rxn44746): ATP + L-Phenylalanine + CPD-17917 <=> PPi + AMP + H+ + CPD-17918
4. aureobasidin A synthetase (rxn46798): ATP + S-Adenosyl-L-methionine + L-Phenylalanine + CPD-17918 <=> PPi + AMP + S-Adenosyl-homocysteine + 2 H+ + CPD-17919
5. aureobasidin A synthetase (rxn42121): ATP + L-Proline + CPD-17919 <=> PPi + AMP + H+ + CPD-17920
6. aureobasidin A synthetase (rxn44412): ATP + (+)-threo-2-amino-3-methylpentanoate + CPD-17920 <=> PPi + AMP + H+ + CPD-17921
7. aureobasidin A synthetase (rxn44912): ATP + S-Adenosyl-L-methionine + L-Valine + CPD-17921 <=> PPi + AMP + S-Adenosyl-homocysteine + 2 H+ + CPD-17922
8. aureobasidin A synthetase (rxn47072): ATP + L-Leucine + CPD-17922 <=> PPi + AMP + H+ + CPD-17923
9. unnamed reaction (rxn42396): ATP + NADPH + O2 + S-Adenosyl-L-methionine + L-Valine + CPD-17923 <=> H2O + NADP + PPi + AMP + S-Adenosyl-homocysteine + H+ + CPD-17924
10. unnamed reaction (rxn42575): H+ + CPD-17924 <=> ACP + R 106

These steps belong to the MetaCyc pathway aureobasidin A biosynthesis.
Classes: Antibiotic Biosynthesis; Secondary Metabolite Biosynthesis